Pathway figure: Bioactive glasses incorporating less-common ions to improve biological and physical properties
Paper: Bioactive glasses incorporating less-common ions to improve biological and physical properties. Usanee Pantulap, et al. J Mater Sci Mater Med. 2022;33(1):3. PMC8702415, F3
Possible Homo sapiens genes, matched automatically to the figure's text: GSK3B, CTNNB1, NIN

Caption: Schematic diagram showing Gd dopant activation of the Akt/GSK3β signaling pathway []. Reproduced according to Creative Commons license (CC BY-NC 3.0)
